One subsystem of iECDH1ME8569_1439, a genome-scale metabolic model of Escherichia coli DH1: 342 reactions and 254 genes (part 1 of 3).
The model file names no subsystems; reactions are grouped by the subsystem or pathway that their identifiers have in BiGG, VMH, KEGG or MetaCyc, so a group may be only a fragment of its pathway.

1. 1,2 diacylglycerol transport via flipping (periplasm to cytoplasm, n-C12:0)
   1,2-Diacyl-sn-glycerol (didodecanoyl, n-C12:0) [periplasm] → 1,2-Diacyl-sn-glycerol (didodecanoyl, n-C12:0) [cytosol]
   MetaNetX MNXR94675

2. 1,2 diacylglycerol transport via flipping (periplasm to cytoplasm, n-C14:0)
   1,2-Diacyl-sn-glycerol (ditetradecanoyl, n-C14:0) [periplasm] → 1,2-Diacyl-sn-glycerol (ditetradecanoyl, n-C14:0) [cytosol]
   MetaNetX MNXR94676

3. 1,2 diacylglycerol transport via flipping (periplasm to cytoplasm, n-C14:1)
   1,2-Diacyl-sn-glycerol (ditetradec-7-enoyl, n-C14:1) [periplasm] → 1,2-Diacyl-sn-glycerol (ditetradec-7-enoyl, n-C14:1) [cytosol]
   MetaNetX MNXR94677

4. 1,2 diacylglycerol transport via flipping (periplasm to cytoplasm, n-C16:0)
   1,2-Diacyl-sn-glycerol (dihexadecanoyl, n-C16:0) [periplasm] → 1,2-Diacyl-sn-glycerol (dihexadecanoyl, n-C16:0) [cytosol]
   MetaNetX MNXR94678

5. 1,2 diacylglycerol transport via flipping (periplasm to cytoplasm, n-C16:1)
   1,2-Diacyl-sn-glycerol (dihexadec-9-enoyl, n-C16:1) [periplasm] → 1,2-Diacyl-sn-glycerol (dihexadec-9-enoyl, n-C16:1) [cytosol]
   MetaNetX MNXR94679

6. 1,2 diacylglycerol transport via flipping (periplasm to cytoplasm, n-C18:0)
   1,2-Diacyl-sn-glycerol (dioctadecanoyl, n-C18:0) [periplasm] → 1,2-Diacyl-sn-glycerol (dioctadecanoyl, n-C18:0) [cytosol]
   MetaNetX MNXR94680

7. 1,2 diacylglycerol transport via flipping (periplasm to cytoplasm, n-C18:1)
   1,2-Diacyl-sn-glycerol (dioctadec-11-enoyl, n-C18:1) [periplasm] → 1,2-Diacyl-sn-glycerol (dioctadec-11-enoyl, n-C18:1) [cytosol]
   MetaNetX MNXR94681

8. (R)-Propane-1,2-diol facilitated transport (periplasm)
   (R)-Propane-1,2-diol [periplasm] ⇌ (R)-Propane-1,2-diol [cytosol]
   MetaNetX MNXR94683

9. (S)-Propane-1,2-diol facilitated transport (periplasm)
   (S)-Propane-1,2-diol [periplasm] ⇌ (S)-Propane-1,2-diol [cytosol]
   MetaNetX MNXR94684

10. 1,4-alpha-D-glucan transport via ABC system (periplasm)
   1,4-alpha-D-glucan [periplasm] + ATP [cytosol] + H2O [cytosol] → 1,4-alpha-D-glucan [cytosol] + ADP [cytosol] + H+ [cytosol] + Phosphate [cytosol]
   Genes: malE and malF and malG and malK
   MetaNetX MNXR94693

11. 2,3-diaminopropionate transport in via proton symport
   2,3-diaminopropionate [periplasm] + H+ [periplasm] → 2,3-diaminopropionate [cytosol] + H+ [cytosol]
   MetaNetX MNXR94727

12. 2-Acyl-sn-glycero-3-phosphatidate (n-C12:0) transporter via facilitated diffusion (periplasm)
   2-dodecanoyl-sn-glycerol 3-phosphate [periplasm] → 2-dodecanoyl-sn-glycerol 3-phosphate [cytosol]
   Genes: lplT
   MetaNetX MNXR94743

13. 2-Acyl-sn-glycero-3-phosphatidate (n-C14:0) transporter via facilitated diffusion (periplasm)
   2-tetradecanoyl-sn-glycerol 3-phosphate [periplasm] → 2-tetradecanoyl-sn-glycerol 3-phosphate [cytosol]
   Genes: lplT
   MetaNetX MNXR94744

14. 2-Acyl-sn-glycero-3-phosphatidate (n-C14:1) transporter via facilitated diffusion (periplasm)
   2-tetradec-7-enoyl-sn-glycerol 3-phosphate [periplasm] → 2-tetradec-7-enoyl-sn-glycerol 3-phosphate [cytosol]
   Genes: lplT
   MetaNetX MNXR94745

15. 2-Acyl-sn-glycero-3-phosphatidate (n-C16:0) transporter via facilitated diffusion (periplasm)
   2-hexadecanoyl-sn-glycerol 3-phosphate [periplasm] → 2-hexadecanoyl-sn-glycerol 3-phosphate [cytosol]
   Genes: lplT
   MetaNetX MNXR94746

16. 2-Acyl-sn-glycero-3-phosphatidate (n-C16:1) transporter via facilitated diffusion (periplasm)
   2-hexadec-9-enoyl-sn-glycerol 3-phosphate [periplasm] → 2-hexadec-9-enoyl-sn-glycerol 3-phosphate [cytosol]
   Genes: lplT
   MetaNetX MNXR94747

17. 2-Acyl-sn-glycero-3-phosphatidate (n-C18:0) transporter via facilitated diffusion (periplasm)
   2-octadecanoyl-sn-glycerol 3-phosphate [periplasm] → 2-octadecanoyl-sn-glycerol 3-phosphate [cytosol]
   Genes: lplT
   MetaNetX MNXR94748

18. 2-Acyl-sn-glycero-3-phosphatidate (n-C18:1) transporter via facilitated diffusion (periplasm)
   2-octadec-11-enoyl-sn-glycerol 3-phosphate [periplasm] → 2-octadec-11-enoyl-sn-glycerol 3-phosphate [cytosol]
   Genes: lplT
   MetaNetX MNXR94749

19. 2-Acyl-sn-glycero-3-phosphoethanolamine (n-C12:0) transporter via facilitated diffusion (periplasm)
   2-Acyl-sn-glycero-3-phosphoethanolamine (n-C12:0) [periplasm] → 2-Acyl-sn-glycero-3-phosphoethanolamine (n-C12:0) [cytosol]
   Genes: lplT
   MetaNetX MNXR94750

20. 2-Acyl-sn-glycero-3-phosphoethanolamine (n-C14:0) transporter via facilitated diffusion (periplasm)
   2-Acyl-sn-glycero-3-phosphoethanolamine (n-C14:0) [periplasm] → 2-Acyl-sn-glycero-3-phosphoethanolamine (n-C14:0) [cytosol]
   Genes: lplT
   MetaNetX MNXR94751

21. 2-Acyl-sn-glycero-3-phosphoethanolamine (n-C14:1) transporter via facilitated diffusion (periplasm)
   2-Acyl-sn-glycero-3-phosphoethanolamine (n-C14:1) [periplasm] → 2-Acyl-sn-glycero-3-phosphoethanolamine (n-C14:1) [cytosol]
   Genes: lplT
   MetaNetX MNXR94752

22. 2-Acyl-sn-glycero-3-phosphoethanolamine (n-C16:0) transporter via facilitated diffusion (periplasm)
   2-Acyl-sn-glycero-3-phosphoethanolamine (n-C16:0) [periplasm] → 2-Acyl-sn-glycero-3-phosphoethanolamine (n-C16:0) [cytosol]
   Genes: lplT
   MetaNetX MNXR94753

23. 2-Acyl-sn-glycero-3-phosphoethanolamine (n-C16:1) transporter via facilitated diffusion (periplasm)
   2-Acyl-sn-glycero-3-phosphoethanolamine (n-C16:1) [periplasm] → 2-Acyl-sn-glycero-3-phosphoethanolamine (n-C16:1) [cytosol]
   Genes: lplT
   MetaNetX MNXR94754

24. 2-Acyl-sn-glycero-3-phosphoethanolamine (n-C18:0) transporter via facilitated diffusion (periplasm)
   2-Acyl-sn-glycero-3-phosphoethanolamine (n-C18:0) [periplasm] → 2-Acyl-sn-glycero-3-phosphoethanolamine (n-C18:0) [cytosol]
   Genes: lplT
   MetaNetX MNXR94755

25. 2-Acyl-sn-glycero-3-phosphoethanolamine (n-C18:1) transporter via facilitated diffusion (periplasm)
   2-Acyl-sn-glycero-3-phosphoethanolamine (n-C18:1) [periplasm] → 2-Acyl-sn-glycero-3-phosphoethanolamine (n-C18:1) [cytosol]
   Genes: lplT
   MetaNetX MNXR94756

26. 2-Acyl-sn-glycero-3-phosphoglycerol (n-C12:0) transporter via facilitated diffusion (periplasm)
   2-Acyl-sn-glycero-3-phosphoglycerol (n-C12:0) [periplasm] → 2-Acyl-sn-glycero-3-phosphoglycerol (n-C12:0) [cytosol]
   Genes: lplT
   MetaNetX MNXR94764

27. 2-Acyl-sn-glycero-3-phosphoglycerol (n-C14:0) transporter via facilitated diffusion (periplasm)
   2-Acyl-sn-glycero-3-phosphoglycerol (n-C14:0) [periplasm] → 2-Acyl-sn-glycero-3-phosphoglycerol (n-C14:0) [cytosol]
   Genes: lplT
   MetaNetX MNXR94765

28. 2-Acyl-sn-glycero-3-phosphoglycerol (n-C14:1) transporter via facilitated diffusion (periplasm)
   2-Acyl-sn-glycero-3-phosphoglycerol (n-C14:1) [periplasm] → 2-Acyl-sn-glycero-3-phosphoglycerol (n-C14:1) [cytosol]
   Genes: lplT
   MetaNetX MNXR94766

29. 2-Acyl-sn-glycero-3-phosphoglycerol (n-C16:0) transporter via facilitated diffusion (periplasm)
   2-Acyl-sn-glycero-3-phosphoglycerol (n-C16:0) [periplasm] → 2-Acyl-sn-glycero-3-phosphoglycerol (n-C16:0) [cytosol]
   Genes: lplT
   MetaNetX MNXR94767

30. 2-Acyl-sn-glycero-3-phosphoglycerol (n-C16:1) transporter via facilitated diffusion (periplasm)
   2-Acyl-sn-glycero-3-phosphoglycerol (n-C16:1) [periplasm] → 2-Acyl-sn-glycero-3-phosphoglycerol (n-C16:1) [cytosol]
   Genes: lplT
   MetaNetX MNXR94768

31. 2-Acyl-sn-glycero-3-phosphoglycerol (n-C18:0) transporter via facilitated diffusion (periplasm)
   2-Acyl-sn-glycero-3-phosphoglycerol (n-C18:0) [periplasm] → 2-Acyl-sn-glycero-3-phosphoglycerol (n-C18:0) [cytosol]
   Genes: lplT
   MetaNetX MNXR94769

32. 2-Acyl-sn-glycero-3-phosphoglycerol (n-C18:1) transporter via facilitated diffusion (periplasm)
   2-Acyl-sn-glycero-3-phosphoglycerol (n-C18:1) [periplasm] → 2-Acyl-sn-glycero-3-phosphoglycerol (n-C18:1) [cytosol]
   Genes: lplT
   MetaNetX MNXR94770

33. 5-Dehydro-D-gluconate transport via proton symport, reversible (periplasm)
   5-Dehydro-D-gluconate [periplasm] + H+ [periplasm] ⇌ 5-Dehydro-D-gluconate [cytosol] + H+ [cytosol]
   Genes: idnT
   Rhea 28820, 28822; MetaNetX MNXR95066

34. 5-Methylthio-D-ribose transport via proton symport (periplasm)
   5-Methylthio-D-ribose [cytosol] + H+ [cytosol] → 5-Methylthio-D-ribose [periplasm] + H+ [periplasm]
   MetaNetX MNXR95090

35. 3-hydroxypropionate transport via proton symport (periplasm)
   3-Hydroxypropanoate [cytosol] + H+ [cytosol] → 3-Hydroxypropanoate [periplasm] + H+ [periplasm]
   MetaNetX MNXR94905

36. N-acetyl-D-mannosamine transport via PTS  (periplasm)
   N-Acetyl-D-mannosamine [periplasm] + Phosphoenolpyruvate [cytosol] → N-Acetyl-D-mannosamine 6-phosphate [cytosol] + Pyruvate [cytosol]
   Genes: manX and manY and manZ and ptsH and ptsI
   MetaNetX MNXR95275

37. Pyruvate reversible transport via proton symport (periplasm)
   H+ [periplasm] + Pyruvate [periplasm] ⇌ H+ [cytosol] + Pyruvate [cytosol]
   MetaNetX MNXR103385

38. N-acetylmuramate transport via PEP:Pyr PTS (periplasm)
   N-Acetylmuramate [periplasm] + Phosphoenolpyruvate [cytosol] → N-acetylmuramate 6-phosphate [cytosol] + Pyruvate [cytosol]
   Genes: crr and murP and ptsH and ptsI
   MetaNetX MNXR95278

39. N-acetylneuraminate proton symport (periplasm)
   N-Acetylneuraminate [periplasm] + H+ [periplasm] → N-Acetylneuraminate [cytosol] + H+ [cytosol]
   Genes: nanT
   Rhea 28990, 28989; MetaNetX MNXR95291

40. Acetoacetate transport via proton symport  (periplasm)
   Acetoacetate [periplasm] + H+ [periplasm] ⇌ Acetoacetate [cytosol] + H+ [cytosol]
   Genes: atoE
   MetaNetX MNXR95207

41. Acetaldehyde reversible transport (periplasm)
   Acetaldehyde [periplasm] ⇌ Acetaldehyde [cytosol]
   Genes: none (spontaneous)
   MetaNetX MNXR95212

42. N-Acetyl-D-glucosamine transport via PEP:Pyr PTS  (periplasm)
   N-Acetyl-D-glucosamine [periplasm] + Phosphoenolpyruvate [cytosol] → N-Acetyl-D-glucosamine 6-phosphate [cytosol] + Pyruvate [cytosol]
   Genes: (crr and ptsG and ptsH and ptsI) or (nagE and ptsH and ptsI)
   MetaNetX MNXR95253

43. Adenosine transport in via proton symport (periplasm)
   Adenosine [periplasm] + H+ [periplasm] → Adenosine [cytosol] + H+ [cytosol]
   Genes: nupG or nupC
   Rhea 29988, 29990; MetaNetX MNXR95461

44. Adenosine transport in via proton symport (periplasm)
   Adenosine [periplasm] + H+ [periplasm] ⇌ Adenosine [cytosol] + H+ [cytosol]
   Genes: xapB
   Rhea 29988, 29990; MetaNetX MNXR95461

45. O-Acetyl-L-serine export via facilitated transport
   O-Acetyl-L-serine [cytosol] → O-Acetyl-L-serine [periplasm]
   Genes: eamB or eamA
   Rhea 29659, 29660; MetaNetX MNXR95416

46. Acetate reversible transport via proton symport (periplasm)
   Acetate [periplasm] + H+ [periplasm] ⇌ Acetate [cytosol] + H+ [cytosol]
   MetaNetX MNXR95429

47. Na+/Acetate symport (periplasm)
   Acetate [periplasm] + Sodium [periplasm] → Acetate [cytosol] + Sodium [cytosol]
   Genes: actP
   MetaNetX MNXR95430

48. Adenine transport via proton symport (reversible) (periplasm)
   Adenine [periplasm] + H+ [periplasm] ⇌ Adenine [cytosol] + H+ [cytosol]
   Genes: yicE or yicO
   Rhea 28722, 28720; MetaNetX MNXR95446

49. Adenosylcobalamin transport via ABC system (periplasm)
   Adenosylcobalamin [periplasm] + ATP [cytosol] + H2O [cytosol] → Adenosylcobalamin [cytosol] + ADP [cytosol] + H+ [cytosol] + Phosphate [cytosol]
   Genes: btuC and btuD and btuF
   MetaNetX MNXR95471

50. L-alanine transport via ABC system (periplasm)
   L-Alanine [periplasm] + ATP [cytosol] + H2O [cytosol] → ADP [cytosol] + L-Alanine [cytosol] + H+ [cytosol] + Phosphate [cytosol]
   Genes: livF and livG and livH and livJ and livM
   MetaNetX MNXR95703

51. L-alanine transport in via proton symport (periplasm)
   L-Alanine [periplasm] + H+ [periplasm] ⇌ L-Alanine [cytosol] + H+ [cytosol]
   Rhea 29446, 29444; MetaNetX MNXR95704

52. L-alanine transport in via proton symport (periplasm)
   L-Alanine [periplasm] + H+ [periplasm] → L-Alanine [cytosol] + H+ [cytosol]
   Genes: cycA
   Rhea 29446, 29444; MetaNetX MNXR95704

53. L-alanine transport in via sodium symport (periplasm)
   L-Alanine [periplasm] + Sodium [periplasm] → L-Alanine [cytosol] + Sodium [cytosol]
   Genes: yaaJ
   Rhea 29286, 29283; MetaNetX MNXR95692

54. Allantoin transport in via proton symport (periplasm)
   Allantoin [periplasm] + H+ [periplasm] ⇌ Allantoin [cytosol] + H+ [cytosol]
   Genes: ybbW
   MetaNetX MNXR95770

55. D-allose transport via ABC system (periplasm)
   D-Allose [periplasm] + ATP [cytosol] + H2O [cytosol] → ADP [cytosol] + D-Allose [cytosol] + H+ [cytosol] + Phosphate [cytosol]
   Genes: alsA and alsB and alsC
   MetaNetX MNXR95775

56. Aerobactin transport via ABC system (periplasm)
   Aerobactin [periplasm] + ATP [cytosol] + H2O [cytosol] → ADP [cytosol] + Aerobactin [cytosol] + H+ [cytosol] + Phosphate [cytosol]
   Genes: fhuB and fhuC and fhuD
   MetaNetX MNXR95927

57. Arbutin transport via PEP:Pyr PTS (periplasm)
   Arbutin [periplasm] + Phosphoenolpyruvate [cytosol] → Arbutin 6-phosphate [cytosol] + Pyruvate [cytosol]
   Genes: (bglF and ptsH and ptsI) or (ascF and ptsH and ptsI)
   Rhea 34944, 34945; MetaNetX MNXR95932

58. L-ascorbate transport via PEP:Pyr PTS (periplasm)
   L-Ascorbate [periplasm] + Phosphoenolpyruvate [cytosol] → L-ascorbate-6-phosphate [cytosol] + Pyruvate [cytosol]
   Genes: ptsH and ptsI and ulaC and sgaB and ulaA
   MetaNetX MNXR138069

59. L-asparagine transport via ABC system (periplasm)
   L-Asparagine [periplasm] + ATP [cytosol] + H2O [cytosol] → ADP [cytosol] + L-Asparagine [cytosol] + H+ [cytosol] + Phosphate [cytosol]
   MetaNetX MNXR96065

60. L-asparagine reversible transport via proton symport (periplasm)
   L-Asparagine [periplasm] + H+ [periplasm] ⇌ L-Asparagine [cytosol] + H+ [cytosol]
   Genes: ansP
   MetaNetX MNXR96066

61. Biotin transport via proton symport (periplasm)
   Biotin [periplasm] + H+ [periplasm] → Biotin [cytosol] + H+ [cytosol]
   MetaNetX MNXR96334

62. Arsenite efflux via ATP hydrolysis (periplasm), EC 3.6.3.16
   Arsenite [cytosol] + ATP [cytosol] + H2O [cytosol] → ADP [cytosol] + Arsenite [periplasm] + H+ [cytosol] + Phosphate [cytosol]
   Genes: arsB
   Rhea 11351, 11348; MetaNetX MNXR96072

63. Butanesulfonate transport via ABC system (periplasm)
   ATP [cytosol] + Butanesulfonate [periplasm] + H2O [cytosol] → ADP [cytosol] + Butanesulfonate [cytosol] + H+ [cytosol] + Phosphate [cytosol]
   Genes: (ssuA and ssuB and ssuC) or (tauA and tauB and tauC)
   MetaNetX MNXR96350

64. Butyrate transport via proton symport, reversible (periplasm)
   Butyrate (n-C4:0) [periplasm] + H+ [periplasm] ⇌ Butyrate (n-C4:0) [cytosol] + H+ [cytosol]
   Genes: atoE
   MetaNetX MNXR96353

65. L-aspartate transport via ABC system (periplasm), EC 3.6.3.21
   L-Aspartate [periplasm] + ATP [cytosol] + H2O [cytosol] → ADP [cytosol] + L-Aspartate [cytosol] + H+ [cytosol] + Phosphate [cytosol]
   Genes: gltI and gltJ and gltK and gltL
   Rhea 29039, 29040; MetaNetX MNXR96103

66. L-aspartate transport in via proton symport (periplasm)
   L-Aspartate [periplasm] + H+ [periplasm] ⇌ L-Aspartate [cytosol] + H+ [cytosol]
   MetaNetX MNXR96106

67. Aspartate transport via proton symport (2 H) (periplasm)
   L-Aspartate [periplasm] + 2 H+ [periplasm] → L-Aspartate [cytosol] + 2 H+ [cytosol]
   Genes: dctA
   Rhea 29288, 29289; MetaNetX MNXR96104

68. Cobinamide transport via ABC system (uptake, periplasm), EC 3.6.3.33
   ATP [cytosol] + Cobinamide [periplasm] + H2O [cytosol] → ADP [cytosol] + Cobinamide [cytosol] + H+ [cytosol] + Phosphate [cytosol]
   Genes: btuC and btuD and btuF
   MetaNetX MNXR96467

69. Cob(1)alamin transport via ABC system (periplasm), EC 3.6.3.33
   ATP [cytosol] + Cob(I)alamin [periplasm] + H2O [cytosol] → ADP [cytosol] + Cob(I)alamin [cytosol] + H+ [cytosol] + Phosphate [cytosol]
   Genes: btuC and btuD and btuF
   MetaNetX MNXR96471

70. L-asparate transport via proton symport (3 H) (periplasm)
   L-Aspartate [periplasm] + 3 H+ [periplasm] → L-Aspartate [cytosol] + 3 H+ [cytosol]
   Genes: dcuA or dcuB
   MetaNetX MNXR96105

71. L-aspartate transport in via proton symport (periplasm)
   L-Aspartate [periplasm] + H+ [periplasm] → L-Aspartate [cytosol] + H+ [cytosol]
   Genes: gltP
   MetaNetX MNXR96106

72. Beta-alanine transport in via proton symport (periplasm)
   Beta-Alanine [periplasm] + H+ [periplasm] → Beta-Alanine [cytosol] + H+ [cytosol]
   Genes: cycA
   Rhea 29460, 29459; MetaNetX MNXR96212

73. Choline transport via ABC system (periplasm)
   ATP [cytosol] + Choline [periplasm] + H2O [cytosol] → ADP [cytosol] + Choline [cytosol] + H+ [cytosol] + Phosphate [cytosol]
   Genes: yehW and yehX and yehY and osmF
   Rhea 38715, 38718; MetaNetX MNXR96691

74. Choline transport via proton symport (periplasm)
   Choline [periplasm] + H+ [periplasm] → Choline [cytosol] + H+ [cytosol]
   Genes: betT or yeaV
   Rhea 28843, 28845; MetaNetX MNXR96692

75. Chitobiose transport via PEP:Pyr PTS (periplasm)
   N,N'-diacetylchitobiose [periplasm] + Phosphoenolpyruvate [cytosol] → Diacetylchitobiose-6-phosphate [cytosol] + Pyruvate [cytosol]
   Genes: ptsI
   MetaNetX MNXR138170

76. L-Cysteinylglycine (Cys-Gly) transport via ABC system (periplasm)
   ATP [cytosol] + Cys Gly [periplasm] + H2O [cytosol] → ADP [cytosol] + Cys Gly [cytosol] + H+ [cytosol] + Phosphate [cytosol]
   Genes: dppA and dppB and dppC and dppD and dppF
   MetaNetX MNXR96656

77. Coprogen transport via ABC system (periplasm)
   ATP [cytosol] + Coprogen [periplasm] + H2O [cytosol] → ADP [cytosol] + Coprogen [cytosol] + H+ [cytosol] + Phosphate [cytosol]
   Genes: fhuB and fhuC and fhuD
   MetaNetX MNXR96873

78. L-carnitine transport via ABC system (periplasm)
   ATP [cytosol] + L-Carnitine [periplasm] + H2O [cytosol] → ADP [cytosol] + L-Carnitine [cytosol] + H+ [cytosol] + Phosphate [cytosol]
   Genes: proV and proW and proX
   Rhea 38719, 38722; MetaNetX MNXR96905

79. L-carnitine outward transport (H+ antiport)
   L-Carnitine [periplasm] + H+ [periplasm] ⇌ L-Carnitine [cytosol] + H+ [cytosol]
   Genes: proP
   MetaNetX MNXR96907

80. Carnitine/butyrobetaine antiporter (periplasm)
   L-Carnitine [periplasm] + Gamma-butyrobetaine [cytosol] → L-Carnitine [cytosol] + Gamma-butyrobetaine [periplasm]
   Genes: caiT
   Rhea 29427, 29430; MetaNetX MNXR96908

81. CO2 transporter via diffusion (periplasm)
   CO2 [periplasm] ⇌ CO2 [cytosol]
   Genes: none (spontaneous)
   MetaNetX MNXR96810

82. Cytosine transport in via proton symport (periplasm)
   Cytosine [periplasm] + H+ [periplasm] → Cytosine [cytosol] + H+ [cytosol]
   Genes: codB
   Rhea 29937, 29935; MetaNetX MNXR96929

83. Crotonobetaine transport via ABC system (periplasm)
   ATP [cytosol] + Crotonobetaine [periplasm] + H2O [cytosol] → ADP [cytosol] + Crotonobetaine [cytosol] + H+ [cytosol] + Phosphate [cytosol]
   Genes: proV and proW and proX
   MetaNetX MNXR96938

84. Cronobetaine outward transport (H+ antiport)
   Crotonobetaine [periplasm] + H+ [periplasm] ⇌ Crotonobetaine [cytosol] + H+ [cytosol]
   Genes: proP
   MetaNetX MNXR96939

85. Cyanate transport via proton symport (periplasm)
   Cyanate [periplasm] + H+ [periplasm] → Cyanate [cytosol] + H+ [cytosol]
   Genes: cynX
   Rhea 29233, 29232; MetaNetX MNXR96962

86. D-cysteine uptake via ABC system (periplasm)
   ATP [cytosol] + D-Cysteine [periplasm] + H2O [cytosol] → ADP [cytosol] + D-Cysteine [cytosol] + H+ [cytosol] + Phosphate [cytosol]
   MetaNetX MNXR96996

87. Cytidine transport in via proton symport (periplasm)
   Cytidine [periplasm] + H+ [periplasm] → Cytidine [cytosol] + H+ [cytosol]
   Genes: nupC or nupG
   Rhea 29986, 29984; MetaNetX MNXR97044

88. Cytidine transport in via proton symport (periplasm)
   Cytidine [periplasm] + H+ [periplasm] ⇌ Cytidine [cytosol] + H+ [cytosol]
   Genes: xapB
   Rhea 29986, 29984; MetaNetX MNXR97044

89. Deoxycytidine transport in via proton symport (periplasm)
   Deoxycytidine [periplasm] + H+ [periplasm] → Deoxycytidine [cytosol] + H+ [cytosol]
   Genes: nupC or nupG
   Rhea 29975, 29976; MetaNetX MNXR97209

90. D-lactate transport via proton symport (periplasm)
   H+ [periplasm] + D-Lactate [periplasm] ⇌ H+ [cytosol] + D-Lactate [cytosol]
   Genes: lldP or glcA
   MetaNetX MNXR97838

91. 2-dehydro-3-deoxy-D-gluconate transport via proton symport, reversible (periplasm)
   2-Dehydro-3-deoxy-D-gluconate [periplasm] + H+ [periplasm] ⇌ 2-Dehydro-3-deoxy-D-gluconate [cytosol] + H+ [cytosol]
   Genes: kdgT
   Rhea 29945, 29943; MetaNetX MNXR138207

92. Deoxyadenosine transport in via proton symport (periplasm)
   Deoxyadenosine [periplasm] + H+ [periplasm] → Deoxyadenosine [cytosol] + H+ [cytosol]
   Genes: nupG or nupC
   Rhea 29982, 29979; MetaNetX MNXR97080

93. Deoxyguanosine transport in via proton symport (periplasm)
   Deoxyguanosine [periplasm] + H+ [periplasm] → Deoxyguanosine [cytosol] + H+ [cytosol]
   Genes: nupG
   MetaNetX MNXR97325

94. Dihydroxyacetone transport via facilitated diffusion (periplasm)
   Dihydroxyacetone [periplasm] ⇌ Dihydroxyacetone [cytosol]
   MetaNetX MNXR97367

95. D-alanine transport in via proton symport (periplasm)
   D-Alanine [periplasm] + H+ [periplasm] → D-Alanine [cytosol] + H+ [cytosol]
   Genes: cycA
   Rhea 28903, 28904; MetaNetX MNXR97135

96. M-diaminopimelic acid ABC transport (periplasm)
   Meso-2,6-Diaminoheptanedioate [periplasm] + ATP [cytosol] + H2O [cytosol] → Meso-2,6-Diaminoheptanedioate [cytosol] + ADP [cytosol] + H+ [cytosol] + Phosphate [cytosol]
   MetaNetX MNXR97146

97. Deoxyinosine transport in via proton symport (periplasm)
   Deoxyinosine [periplasm] + H+ [periplasm] → Deoxyinosine [cytosol] + H+ [cytosol]
   Genes: nupG
   Rhea 29971, 29972; MetaNetX MNXR97465

98. Dimethyl sulfoxide transport via diffusion (periplasm)
   Dimethyl sulfoxide [periplasm] ⇌ Dimethyl sulfoxide [cytosol]
   Genes: none (spontaneous)
   Rhea 29700, 29701; MetaNetX MNXR97533

99. 2-oxoglutarate reversible transport via symport (periplasm)
   2-Oxoglutarate [periplasm] + H+ [periplasm] ⇌ 2-Oxoglutarate [cytosol] + H+ [cytosol]
   Genes: kgtP
   Rhea 29011, 29013; MetaNetX MNXR95661

100. D-serine transport in via proton symport (periplasm)
   H+ [periplasm] + D-Serine [periplasm] → H+ [cytosol] + D-Serine [cytosol]
   Genes: cycA
   MetaNetX MNXR97798

101. D-alanyl-D-alanine (DalaDala) transport via ABC system (periplasm)
   D-Alanyl-D-alanine [periplasm] + ATP [cytosol] + H2O [cytosol] → ADP [cytosol] + D-Alanyl-D-alanine [cytosol] + H+ [cytosol] + Phosphate [cytosol]
   Genes: (ddpA and ddpB and ddpC and ddpD and ddpF) or (dppA and dppB and dppC and dppD and dppF)
   MetaNetX MNXR95677

102. Deoxyuridine transport in via proton symport (periplasm)
   Deoxyuridine [periplasm] + H+ [periplasm] → Deoxyuridine [cytosol] + H+ [cytosol]
   Genes: nupG or nupC
   Rhea 29970, 29969; MetaNetX MNXR97820

103. Ethanolamine transport in via proton symport
   Ethanolamine [periplasm] + H+ [periplasm] → Ethanolamine [cytosol] + H+ [cytosol]
   MetaNetX MNXR97975

104. Ethanesulfonate transport via ABC system (periplasm)
   ATP [cytosol] + Ethanesulfonate [periplasm] + H2O [cytosol] → ADP [cytosol] + Ethanesulfonate [cytosol] + H+ [cytosol] + Phosphate [cytosol]
   Genes: ssuA and ssuB and ssuC
   MetaNetX MNXR97977

105. Ethanol reversible transport via diffusion (periplasm)
   Ethanol [periplasm] ⇌ Ethanol [cytosol]
   Genes: none (spontaneous)
   Rhea 35269, 35267; MetaNetX MNXR97980

106. Fructose-6-phosphate transport via phosphate antiport (periplasm)
   D-Fructose 6-phosphate [periplasm] + 2 Phosphate [cytosol] → D-Fructose 6-phosphate [cytosol] + 2 Phosphate [periplasm]
   Genes: uhpT
   MetaNetX MNXR99079

107. Enterochelin transport (secretion)
   Enterochelin [cytosol] + H+ [periplasm] → Enterochelin [periplasm] + H+ [cytosol]
   Genes: entS
   Rhea 29435, 29438; MetaNetX MNXR99550

108. Formaldehyde transport via diffusion (periplasm)
   Formaldehyde [periplasm] ⇌ Formaldehyde [cytosol]
   Genes: none (spontaneous)
   MetaNetX MNXR99238

109. Fructoselysine transport via proton symport (periplasm)
   Fructoselysine [periplasm] + H+ [periplasm] → Fructoselysine [cytosol] + H+ [cytosol]
   Genes: frlA
   MetaNetX MNXR99656

110. D-fructuronate transport via proton symport, reversible (periplasm)
   D-Fructuronate [periplasm] + H+ [periplasm] ⇌ D-Fructuronate [cytosol] + H+ [cytosol]
   Genes: gntP
   Rhea 28871, 28873; MetaNetX MNXR99658

111. Fructose transport via PEP:Pyr PTS (f6p generating) (periplasm)
   D-Fructose [periplasm] + Phosphoenolpyruvate [cytosol] → D-Fructose 6-phosphate [cytosol] + Pyruvate [cytosol]
   Genes: manX and manY and manZ and ptsH and ptsI
   MetaNetX MNXR99662

112. D-fructose transport via PEP:Pyr PTS (periplasm)
   D-Fructose [periplasm] + Phosphoenolpyruvate [cytosol] → D-Fructose 1-phosphate [cytosol] + Pyruvate [cytosol]
   Genes: fruA and fruB and ptsH and ptsI
   MetaNetX MNXR99661

113. L-fucose transport via proton symport (periplasm)
   L-Fucose [periplasm] + H+ [periplasm] ⇌ L-Fucose [cytosol] + H+ [cytosol]
   Genes: fucP
   MetaNetX MNXR99703

114. Fumarate transport via proton symport (2 H) (periplasm)
   Fumarate [periplasm] + 2 H+ [periplasm] → Fumarate [cytosol] + 2 H+ [cytosol]
   Genes: dctA
   Rhea 29332, 29334; MetaNetX MNXR99711

115. Fumarate transport via proton symport (3 H) (periplasm)
   Fumarate [periplasm] + 3 H+ [periplasm] → Fumarate [cytosol] + 3 H+ [cytosol]
   Genes: dcuA or dcuB or ECDH1ME8569_o0007
   MetaNetX MNXR99712

116. Glucose-6-phosphate transport via phosphate antiport (periplasm)
   D-Glucose 6-phosphate [periplasm] + 2 Phosphate [cytosol] → D-Glucose 6-phosphate [cytosol] + 2 Phosphate [periplasm]
   Genes: uhpT
   MetaNetX MNXR99913

117. L-galactonate transport via proton symport (periplasm)
   L-Galactonate [periplasm] + H+ [periplasm] → L-Galactonate [cytosol] + H+ [cytosol]
   Genes: yjjL
   Rhea 28823, 28824; MetaNetX MNXR99958

118. D-galactonate transport via proton symport (periplasm)
   D-Galactonate [periplasm] + H+ [periplasm] → D-Galactonate [cytosol] + H+ [cytosol]
   Genes: dgoT
   Rhea 29836, 29838; MetaNetX MNXR99960

Subsystem: Transport, Inner Membrane